Ginsenoside Metabolite Compound K Promotes Recovery of Dextran Sulfate Sodium-Induced Colitis and Inhibits Inflammatory Responses by Suppressing NFKB Activation
Ginsenoside Metabolite Compound K Promotes Recovery of Dextran Sulfate Sodium-Induced Colitis and Inhibits Inflammatory Responses by Suppressing NF-κB Activation. Juan Li, et al. PLoS One. 2014;9(2):e87810. PMC3913696, Figure 8

CK exerts therapy effects on the progression of DSS-induced colitis in mice, and the potential mechanisms may contribute to regulating the innate immune cells such as macrophages activities through modulating NF-κB signaling pathways activation.

Candidate Homo sapiens genes, from OCR of the figure and alias matching: IL6, IL2, TGFB2, IL1B, IL1A, TGFB1, TGFB3, CXCL8, NFKBIA, TNF
